The ESCRT machinery influences haem uptake and capsule elaboration in Cryptococcus neoformans
The ESCRT machinery influences haem uptake and capsule elaboration in Cryptococcus neoformans. Guanggan Hu, et al. Mol Microbiol. ;96(5):973-992. PMC4447559, Figure 8

In response to environmental or host signals, the core ESCRT machinery (ESCRT-I, II and III) participates with PKA to activate Rim101 and influence capsule attachment via regulation of cell wall composition. The bulk of the ESCRT influence on capsule formation occurs through activation of Rim101 given the shared defects in attachment. PKA may make a contribution to capsule formation in addition to its influence on Rim101 because expression of the N-terminal portion of Rim101 in double mutants defective for both the regulatory subunit of PKA and ESCRT functions (e.g., vps23 pkr1) did not restore capsule size to the level of the pkr1 mutant (). Additionally, the cAMP/PKA pathway is known to influence the transcription of genes for capsule synthesis as well as components of the secretory pathway (; ). The ESCRT machinery contributes to iron acquisition from haem via Rim101 and Cig1-dependent and independent mechanisms. ESCRT mutants have a growth defect on haem and expression of the N-terminal portion of Rim101 in the mutants only slightly improved growth. The remaining growth defect may reflect a requirement for ESCRT participation in endocytosis of haem, and the minor improvement with activation of Rim101 may in part reflect the expression of Cig1 for haem uptake. The involvement of PKA is more complex because pka1 and pkr1 mutants do not show growth defects on haem (G. Hu, unpublished data).

Text mining of the figure suggests these Homo sapiens genes: PRKACG, PRKAR2A, PRKAR2B, PRKAR1B, PRKAR1A, PRKACB, PRKACA
